Target: DPM2
Organism: Homo sapiens
Identifier: O94777
Protein name: Dolichol phosphate-mannose biosynthesis regulatory protein

Regulation collected from pathway and interaction resources:
ESR1 (Estrogen receptor) regulates transcription of DPM2 [HTRIdb; PMID 18414489]
Binding partners, no direction known: DPM3 [HINT, HPRD, IntAct; PMID 10835346, 10944123]; PIGA [HPRD, IntAct; PMID 10944123]

Intercellular roles and location: intracellular, transmembrane